EC 4.2.1.20: tryptophan synthase (BRENDA) (part 6 of 7)
Reaction: 1-C-(indol-3-yl)glycerol 3-phosphate = indole + D-glyceraldehyde 3-phosphate

Protein in Mycobacterium tuberculosis: studied in [Dias 2006, Shen 2009]
Substrates and products in Mycobacterium tuberculosis: L-serine + indole -> L-tryptophan + H2O [Dias 2006]; indole + L-serine -> L-tryptophan + H2O [Shen 2009]
Cofactors in Mycobacterium tuberculosis: pyridoxal 5'-phosphate [Dias 2006, Shen 2009]
Metals and ions in Mycobacterium tuberculosis: Mg2+ (highest activity with 0.18 M Mg2+) [Shen 2009]; Na+ (highest activity with 0.15 M Na+) [Shen 2009]
Inhibitors (-) in Mycobacterium tuberculosis: 4-(2-aminophenylthio)butylphosphonic acid [Dias 2006]; 4-(2-hydroxy-5-fluorophenylthio)butylphosphonic acid [Dias 2006]; 4-(2-hydroxyphenylsulfinyl)butylphosphonic acid [Dias 2006]; 4-(2-hydroxyphenylthio)-1-butenyl-phosphonic acid [Dias 2006]; 4-(2-hydroxyphenylthio)butylphosphonic acid [Dias 2006]; indole 3-propanol phosphate [Dias 2006]
KM in Mycobacterium tuberculosis: 0.178 mM for L-serine [Shen 2009]; 0.288 mM for indole [Shen 2009]; 0.983 mM for L-serine (mutant T204A) [Shen 2009]; 0.997 mM for indole (mutant Q128A) [Shen 2009]; 1.013 mM for indole (mutant T204A) [Shen 2009]; 1.052 mM for L-serine (mutant Q128A) [Shen 2009]; 1.235 mM for L-serine (mutant S249A) [Shen 2009]; 1.485 mM for indole (mutant S249A) [Shen 2009]; 1.683 mM for L-serine (mutant S99A) [Shen 2009]; 1.85 mM for L-serine (mutant N250A) [Shen 2009]; 1.911 mM for L-serine (mutant S390A) [Shen 2009]; 2.083 mM for indole (mutant S390A) [Shen 2009]; 2.342 mM for indole (mutant S99A) [Shen 2009]; 2.86 mM for indole (mutant N250A) [Shen 2009]; 2.906 mM for indole (mutant Q364A) [Shen 2009]; 4 mM for L-serine (mutant Q364A) [Shen 2009]; 4.471 mM for indole (mutant H100A) [Shen 2009]; 15.8 mM for L-serine (mutant H100A) [Shen 2009]
kcat in Mycobacterium tuberculosis: 1.987 s-1 for L-serine (mutant H100A) [Shen 2009]; 2.531 s-1 for indole (mutant H100A) [Shen 2009]; 3.462 s-1 for L-serine (mutant Q364A) [Shen 2009]; 6.427 s-1 for indole (mutant Q364A) [Shen 2009]; 7.106 s-1 for L-serine (mutant N250A) [Shen 2009]; 10.69 s-1 for L-serine (mutant S249A) [Shen 2009]; 13.22 s-1 for L-serine (mutant S99A) [Shen 2009]; 16.35 s-1 for L-serine (mutant T204A) [Shen 2009]; 20.48 s-1 for L-serine (mutant S390A) [Shen 2009]; 21.14 s-1 for indole (mutant S99A) [Shen 2009]; 21.47 s-1 for L-serine (mutant Q128A) [Shen 2009]; 26.84 s-1 for indole (mutant S249A) [Shen 2009]; 34.73 s-1 for indole (mutant S390A) [Shen 2009]; 40.18 s-1 for indole (mutant N250A) [Shen 2009]; 48.21 s-1 for L-serine [Shen 2009]; 50.65 s-1 for indole (mutant T204A) [Shen 2009]; 68.43 s-1 for indole (mutant Q128A) [Shen 2009]; 70.29 s-1 for indole [Shen 2009]
Function in Mycobacterium tuberculosis: physiological function (structure analysis indicate that Mycobacterium tuberculosis TrpB exhibits a typical beta/alpha barrel structure) [Shen 2009]
Variants in Mycobacterium tuberculosis: H100A (Km (indole), (L-serine) higher than wild-type, kcat (indole), (L-serine) significantly decreased compared to wild-type) [Shen 2009]; N250A (Km (indole), (L-serine) higher than wild-type, kcat (indole), (L-serine) lower compared to wild-type) [Shen 2009]; Q128A (Km (indole), (L-serine) higher than wild-type, kcat (indole) slightly lower than wild-type, kcat (L-serine) lower compared to wild-type) [Shen 2009]; Q364A (Km (indole), (L-serine) higher than wild-type, kcat (indole), (L-serine) significantly decreased compared to wild-type) [Shen 2009]; S249A (Km (indole), (L-serine) higher than wild-type, kcat (indole), (L-serine) lower compared to wild-type) [Shen 2009]; S390A (Km (indole), (L-serine) higher than wild-type, kcat (indole), (L-serine) lower compared to wild-type) [Shen 2009]; S99A (Km (indole), (L-serine) higher than wild-type, kcat (indole), (L-serine) lower compared to wild-type) [Shen 2009]; T204A (Km (indole), (L-serine) higher than wild-type, kcat (indole), (L-serine) lower compared to wild-type) [Shen 2009]
Subunits in Mycobacterium tuberculosis: dimer (2 * 50000, SDS-PAGE) [Shen 2009]
Molecular weight in Mycobacterium tuberculosis: 50000 Da (SDS-PAGE, recombinant protein) [Shen 2009]; 50220 Da (mass spectroscopy) [Shen 2009]
pH optimum in Mycobacterium tuberculosis: 7.8 [Shen 2009]
Temperature optimum in Mycobacterium tuberculosis: 37 °C [Shen 2009]
Thermal stability in Mycobacterium tuberculosis: 40-80 °C (the enzyme activity decreases significantly when the temperature is above 40°C. The activity of enzyme incubated at 80°C is below 10% of that incubated at 10°C) [Shen 2009]
Cloning in Mycobacterium tuberculosis: over-expressed in Mycobacterium tuberculosis H37Rv as a His-tagged fusion protein [Shen 2009]
Purification in Mycobacterium tuberculosis: using metal affinity chromatography [Shen 2009]
Names used in Mycobacterium tuberculosis: TRPS [Dias 2006]; beta subunit of tryptophan synthase [Shen 2009]; Rv1612 [Shen 2009]; TrB [Shen 2009]

Protein in Arabidopsis thaliana: studied in [Radwanski 1996, Zhao 1995, Busch 2014]; ecotype Columbia [Hsiao 2007, Barczak 1995, Berlyn 1989]; TSB1 (P14671) (ecotype Columbia) [Sanjaya 2008]; TSBTYPE2 (Q9FFW8) (isozymes AtTSB1 and AtTSBtype2) [Yin 2010]
Substrates and products in Arabidopsis thaliana: L-serine + indole -> L-tryptophan + H2O [Hsiao 2007, Barczak 1995, Yin 2010, Berlyn 1989, Busch 2014]; L-serine + 5-fluoroindole -> 5-fluorotryptophan + H2O [Barczak 1995]; the enzyme contains two functional domains: tryptophan synthase alpha (TRPA) catalyzes the conversion of indole glycerol phosphate to indole and tryptophan synthase beta (TRPB) catalyzes the conversion of indole plus serine to tryptophan [Berlyn 1989]; TrpB2 subunits of tryptophan synthase are O-phospho-L-serine dependent tryptophan synthases, whereas TrpB1 enzymes catalyze the L-serine dependent synthesis of tryptophan [Busch 2014]; O-phospho-L-serine + indole -> L-tryptophan + phosphate [Busch 2014]
Cofactors in Arabidopsis thaliana: pyridoxal 5'-phosphate [Hsiao 2007, Yin 2010]
Metals and ions in Arabidopsis thaliana: Cd2+ (enzyme is up-regulated in plants treated with Cd2+. Overexpression in Arabidopsis and Solanum lycopersicum confers tolerance to cadmium stress) [Sanjaya 2008]
KM in Arabidopsis thaliana: 0.000074 mM for indole (recombinant isozyme AtTSBtype2, pH 8.2, 30°C) [Yin 2010]; 35 mM for L-serine (recombinant isozyme AtTSBtype2, pH 8.2, 30°C) [Yin 2010]; 0.01 mM for O-phospho-L-serine (pH 7.5, 30°C) [Busch 2014]; 35 mM for L-serine (pH 7.5, 30°C) [Busch 2014]
kcat in Arabidopsis thaliana: 0.007 s-1 for indole (recombinant isozyme AtTSBtype2, pH 8.2, 30°C) [Yin 2010]; 0.0155 s-1 for L-serine (recombinant isozyme AtTSBtype2, pH 8.2, 30°C) [Yin 2010]; 0.015 s-1 for O-phospho-L-serine (pH 7.5, 30°C) [Busch 2014]; 0.016 s-1 for L-serine (pH 7.5, 30°C) [Busch 2014]
kcat/KM in Arabidopsis thaliana: 0.00045 mM-1 s-1 for L-serine (pH 7.5, 30°C) [Busch 2014]; 1.5 mM-1 s-1 for O-phospho-L-serine (pH 7.5, 30°C) [Busch 2014]
Function in Arabidopsis thaliana: physiological function (AtTSBtype2 function is not essential under standard growth conditions) [Yin 2010]
Localisation in Arabidopsis thaliana: chloroplast [Zhao 1995]
Source tissue in Arabidopsis thaliana: leaf [Radwanski 1996, Hsiao 2007]; while AtTSB1 is the predominantly expressed isoform in vegetative tissues, AtTSB1 and AtTSBtype2 reach similar transcript levels in seeds, tissue-specific expression pattern, overview [Yin 2010]
Variants in Arabidopsis thaliana: Trp-overproducing mutant trp5-1 is associated with high chlorophyll levels and low lipid peroxidation. The Trp-auxotroph mutant trp2-1 is sensitive to Cd2+ [Sanjaya 2008]; the trp2-8 and trp2-5 mutants have the most dramatically reduced accumulation of TSB mRNA (7% and 34% of wild type, respectively). In contrast, trp2-9 and trp2-10 plants have modest, but reproducible, enhancement of TSB RNA (28% and 40% higher than the wild type, respectively). TSB protein levels in the trp2 mutants vary from very low (13% of wild type for trp2-5 and 15% for trp2-8) to significantly greater than that of wild type (50-60% higher for trp2-10, trp2-100and trp2-102) [Barczak 1995]; construction of Attsbtype2 T-DNA insertion mutants,SALK lines 011904, 124293, 082810, and 162268, that show no obvious deviation from the wild-type [Yin 2010]
Subunits in Arabidopsis thaliana: alpha subunit, x * 28800, calculation from amino acid sequence, x * 31000, SDS-PAGE [Zhao 1995]
Molecular weight in Arabidopsis thaliana: 28800 Da (alpha subunit, x * 28800, calculation from amino acid sequence, x * 31000, SDS-PAGE) [Zhao 1995]; 31000 Da (alpha subunit, x * 28800, calculation from amino acid sequence, x * 31000, SDS-PAGE) [Zhao 1995]
pH optimum in Arabidopsis thaliana: 8.2 (assay at) [Yin 2010]
Temperature optimum in Arabidopsis thaliana: 30 °C (assay at) [Yin 2010]
Cloning in Arabidopsis thaliana: isolation of alpha subunit mutants [Radwanski 1996]; glutathione S-transferase fusion protein with alpha and beta subunits [Zhao 1995]; overexpression in Arabidopsis and Solanum lycopersicum confers tolerance to cadmium stress [Sanjaya 2008]; TSB phylogenetic analysis and tree, functional expression of isozyme AtTSBtype2 in Escherichia coli [Yin 2010]; expressed in Escherichia coli [Berlyn 1989]; expression in Escherichia coli [Busch 2014]
Purification in Arabidopsis thaliana: recombinant isozyme AtTSBtype2 from Escherichia coli by nickel affinity chromatography [Yin 2010]
Names used in Arabidopsis thaliana: tryptophan synthase beta 1 [Hsiao 2007, Sanjaya 2008]; TSB1 [Hsiao 2007]; AtTSB1 [Sanjaya 2008]; Trp synthase beta [Barczak 1995]; tryptophan synthase beta [Barczak 1995, Yin 2010]; TSB [Barczak 1995, Yin 2010]; TSbeta [Barczak 1995]; L-serine hydro-lyase (adding indoleglycerol-phosphate) [Berlyn 1989]; trpB [Berlyn 1989]; tryptophan synthase beta subunit [Berlyn 1989]; TrpB2o [Busch 2014]

Protein in Saccharomyces cerevisiae: studied in [Crawford 1987, Bailey 1983, Bartholmes 1979, Wolf 1974]
Substrates and products in Saccharomyces cerevisiae: 1-(indol-3-yl)glycerol 3-phosphate + L-serine -> L-tryptophan + D-glyceraldehyde 3-phosphate + H2O [Bailey 1983, Wolf 1974]; 1-(indol-3-yl)glycerol 3-phosphate + L-serine -> L-tryptophan + D-glyceraldehyde 3-phosphate + H2O (r) [Bartholmes 1979]; indole + D-glyceraldehyde 3-phosphate -> indole-3-glycerol phosphate (r; product: r) [Bartholmes 1979]; indole + L-serine -> L-tryptophan + H2O [Bartholmes 1979, Wolf 1974]; indole-3-glycerol phosphate -> indole + D-glyceraldehyde 3-phosphate (r; product: r) [Bartholmes 1979]; L-tryptophan + D-glyceraldehyde 3-phosphate + H2O -> indole-3-glycerol phosphate + L-serine (r; product: r) [Bartholmes 1979]; indole-3-glycerol phosphate -> indole + D-glyceraldehyde 3-phosphate [Wolf 1974]
Cofactors in Saccharomyces cerevisiae: pyridoxal 5'-phosphate (Km: 0.18 mM) [Bartholmes 1979]
Inhibitors (-) in Saccharomyces cerevisiae: 5,5'-dithiobis(2-nitrobenzoate) [Wolf 1974]; GSH [Wolf 1974]; indoleacetic acid (3.5 mM, 50% inhibition) [Wolf 1974]; indoleacrylic acid (0.05 mM, 50% inhibition) [Wolf 1974]; indolebutyric acid (7.5 mM, 50% inhibition) [Wolf 1974]; Indolepropionic acid (7.5 mM, 50% inhibition) [Wolf 1974]; indolepyruvic acid (2.3 mM, 50% inhibition) [Wolf 1974]; L-cysteine [Wolf 1974]; PCMB [Wolf 1974]
Ki in Saccharomyces cerevisiae: 0.05 mM for indoleacrylic acid [Wolf 1974]; 2.3 mM for indolepyruvic acid [Wolf 1974]; 3.5 mM for indoleacetic acid [Wolf 1974]; 7.5 mM for Indolepropionic acid [Wolf 1974]; 7.5 mM for indolebutyric acid [Wolf 1974]
KM in Saccharomyces cerevisiae: 0.011 mM for indole (cosubstrate L-Ser) [Bailey 1983]; 0.032 mM for 1-(indol-3-yl)glycerol 3-phosphate (cosubstrate L-Ser) [Bailey 1983]; 0.07 mM for indole (cosubstrate L-Ser) [Bartholmes 1979]; 0.17 mM for indole (cosubstrate D-glyceraldehyde 3-phosphate) [Bartholmes 1979]; 1.1 mM for D-glyceraldehyde 3-phosphate (cosubstrate L-Trp, i.e. reverse reaction) [Bartholmes 1979]; 0.07 mM for 1-(indol-3-yl)glycerol 3-phosphate (cosubstrate L-Ser) [Wolf 1974]; 0.16 mM for indole (cosubstrate L-Ser) [Wolf 1974]; 0.5 mM for 1-(indol-3-yl)glycerol 3-phosphate (no cosubstrate) [Wolf 1974]; 5.3 mM for L-Ser (cosubstrate indole) [Wolf 1974]
Specific activity in Saccharomyces cerevisiae: 1.69 µmol/min/mg [Bailey 1983]
Subunits in Saccharomyces cerevisiae: sequence alignment of alpha-subunit [Crawford 1987]; dimer (2 * 74000, SDS-PAGE) [Bailey 1983]; dimer (2 * 77000, sedimentation equilibrium in 6 M guanidine hydrochloride) [Bartholmes 1979]
Molecular weight in Saccharomyces cerevisiae: 74000 Da (2 * 74000, SDS-PAGE) [Bailey 1983]; 77000 Da (2 * 77000, sedimentation equilibrium in 6 M guanidine hydrochloride) [Bartholmes 1979]; 153000 Da (sedimentation equilibrium centrifugation) [Bartholmes 1979]
pH optimum in Saccharomyces cerevisiae: 7.2 [Bartholmes 1979]; 6.9-7 [Wolf 1974]
pH stability in Saccharomyces cerevisiae: 6-7.5 [Wolf 1974]
Stability in Saccharomyces cerevisiae: influence of ionic strength, stable in 1 M phosphate buffer, instable in 0.1M or 0.01 M phosphate buffer [Wolf 1974]
Storage in Saccharomyces cerevisiae: -20°C, frozen solution or suspension in 50% saturated ammonium sulfate, 40% residual activity after 3 years [Bailey 1983]; -18°C [Bartholmes 1979]; 4°C, 1 M potassium phosphate buffer, pH 7.6, 1 mM pyridoxal 5'-phosphate, 2 mM PMSF, 24 h, 7% loss of activity [Wolf 1974]

Protein in Saccharolobus solfataricus: studied in [Leopoldseder 2006, Ehrmann 2010]; trpB2 (Q97TX6) (beta-subunit) [Busch 2014]
Reaction and mechanism in Saccharolobus solfataricus: L-serine + 1-C-(indol-3-yl)glycerol 3-phosphate = L-tryptophan + D-glyceraldehyde 3-phosphate + H2O (catalyzed reaction and structure of the tryptophan synthase complex, mechanism, overview. Model of the catalytic cycle of the transient enzyme complex, overview) [Ehrmann 2010]
Natural substrates and products in Saccharolobus solfataricus: L-serine + 1-C-(indol-3-yl)glycerol 3-phosphate -> L-tryptophan + glyceraldehyde 3-phosphate + H2O [Ehrmann 2010]; catalyzed reaction and structure of the tryptophan synthase complex, overview [Ehrmann 2010]
Substrates and products in Saccharolobus solfataricus: L-serine + indole -> L-tryptophan + H2O [Leopoldseder 2006, Busch 2014]; TrpB2 subunits of tryptophan synthase are O-phospho-L-serine dependent tryptophan synthases, whereas TrpB1 enzymes catalyze the L-serine dependent synthesis of tryptophan [Busch 2014]; O-phospho-L-serine + indole -> L-tryptophan + phosphate [Busch 2014]
Cofactors in Saccharolobus solfataricus: pyridoxal 5'-phosphate (dependent) [Leopoldseder 2006]
KM in Saccharolobus solfataricus: 0.014 mM for O-phospho-L-serine (isoform TrpB2a, pH 7.5, 60°C) [Busch 2014]; 0.015 mM for O-phospho-L-serine (isoform TrpB2i, pH 7.5, 60°C) [Busch 2014]; 35 mM for L-serine (isoform TrpB2i, pH 7.5, 60°C) [Busch 2014]; 151 mM for L-serine (isoform TrpB2a, pH 7.5, 60°C) [Busch 2014]
kcat in Saccharolobus solfataricus: 0.015 s-1 for O-phospho-L-serine (isoform TrpB2a, pH 7.5, 60°C) [Busch 2014]; 0.032 s-1 for L-serine (isoform TrpB2a, pH 7.5, 60°C) [Busch 2014]; 0.2 s-1 for L-serine (isoform TrpB2i, pH 7.5, 60°C) [Busch 2014]; 0.3 s-1 for O-phospho-L-serine (isoform TrpB2i, pH 7.5, 60°C) [Busch 2014]
kcat/KM in Saccharolobus solfataricus: 0.0002 mM-1 s-1 for L-serine (isoform TrpB2a, pH 7.5, 60°C) [Busch 2014]; 0.005 mM-1 s-1 for L-serine (isoform TrpB2i, pH 7.5, 60°C) [Busch 2014]; 1.1 mM-1 s-1 for O-phospho-L-serine (isoform TrpB2a, pH 7.5, 60°C) [Busch 2014]; 20 mM-1 s-1 for O-phospho-L-serine (isoform TrpB2i, pH 7.5, 60°C) [Busch 2014]
Function in Saccharolobus solfataricus: evolution (the family of trpB2 genes, identified in the genomes of several microorganisms and plants, can be further divided into the trpB2i, located within the tryptophan operon, and the trpB2o/trpB2a, located outside the operon, subfamilies. The deduced amino acid sequence identities within and between the TrpB1 andTrpB2 families are about 60% and 30%, respectively) [Ehrmann 2010]; the alphabetabeta complex remains stable during the whole catalytic cycle and disintegrates into alpha- and betabeta-subunits upon the release of the reaction product tryptophan, structure-function relationship, overview. The formation of a transient tryptophan synthase complex, together with the observed low affinity of sTrpB2i for L-serine, couples the rate of tryptophan biosynthesis in Sulfolobus solfataricus to the cytosolic availability of L-serine [Ehrmann 2010]
Variants in Saccharolobus solfataricus: S206C (site-directed mutagenesis of subunit sTrpA, complex formation with subunit TrpB2i compared to wild-type TrpA) [Ehrmann 2010]; S229C (site-directed mutagenesis of subunit sTrpA, complex formation with subunit TrpB2i compared to wild-type TrpA) [Ehrmann 2010]; W65F (site-directed mutagenesis of subunit sTrpA, complex formation with subunit TrpB2i compared to wild-type TrpA) [Ehrmann 2010]; W88F (site-directed mutagenesis of subunit sTrpA, complex formation with subunit TrpB2i compared to wild-type TrpA) [Ehrmann 2010]
Subunits in Saccharolobus solfataricus: heterotetramer (2 * 25500 + 2 * 41750, gel filtration) [Leopoldseder 2006]; the hyperthermophilic archaeon Sulfolobus solfataricus does not contain a TrpB1 protein, as other prototypical tryptophan synthases, but instead two members of the phylogenetically distinct family of TrpB2 proteins, which are encoded within, sTrpB2i, and outside, sTrpB2a, the tryptophan operon. sTrpB2a does not functionally or structurally interact with sTrpA, whereas sTrpB2i substantially activates sTrpA in a unidirectional manner. In the absence of catalysis, no physical complex between sTrpB2i and sTrpA is detected. Stoichiometry of the complex is 1 subunit of sTrpA per 2 subunits of sTrpB2i, which corresponds to a alphabetabeta quaternary structure and testifies to a strong negative cooperativity for the binding of the alpha-monomers to the betabeta-dimer. The alphabetabeta complex remains stable during the whole catalytic cycle and disintegrates into alpha- and betabeta-subunits upon the release of the reaction product tryptophan, structure-function relationship, overview [Ehrmann 2010]
Molecular weight in Saccharolobus solfataricus: 25500 Da (2 * 25500 + 2 * 41750, gel filtration) [Leopoldseder 2006]; 41750 Da (2 * 25500 + 2 * 41750, gel filtration) [Leopoldseder 2006]; 134500 Da (gel filtration) [Leopoldseder 2006]; 107800-116500 Da (different TrpA-TrpB2i complexes, gel filtration) [Ehrmann 2010]
Cloning in Saccharolobus solfataricus: genes trpA and trpB2i, expression of wild-type alpha- and beta-subunits, sTrpA and sTrpB2i, and of TrpA mutants in Escherichia coli strain Bl21(DE3) [Ehrmann 2010]; expression in Escherichia coli [Busch 2014]
Names used in Saccharolobus solfataricus: tryptophan synthase (subunit TrpA catalyzes the reversible cleavage of indole-3-glycerol phosphate (IGP1) into glyceraldehyde-3-phosphate and indole, the indole migrates through a hydrophobic channel to an active site of an attached TrpB1 subunit, where it condenses with L-serine in a pyridoxal phosphate dependent irreversible reaction to form L-tryptophan) [Leopoldseder 2006]; TrpB2a [Busch 2014]; TrpB2i [Busch 2014]

Protein in Salmonella enterica: studied in [Goss 2006a, Goss 2006b, Lai 2011]
Reaction and mechanism in Salmonella enterica: L-serine + 1-C-(indol-3-yl)glycerol 3-phosphate = L-tryptophan + D-glyceraldehyde 3-phosphate + H2O (catalytic mechanism via an indoline quinonoid intermediate, with importance of an equilibrium between tautomeric forms of the substrate, with the protonation state of the major isomer directing the next catalytic step, active site structure, and indoline and beta-site reactions by NMR spectroscopy, overview) [Lai 2011]
Natural substrates and products in Salmonella enterica: L-serine + indole -> L-tryptophan + H2O [Goss 2006a]; 1-(indol-3-yl)glycerol 3-phosphate + L-serine -> L-tryptophan + D-glyceraldehyde 3-phosphate + H2O [Goss 2006b]; L-serine + 1-C-(indol-3-yl)glycerol 3-phosphate -> L-tryptophan + glyceraldehyde 3-phosphate + H2O [Lai 2011]
Substrates and products in Salmonella enterica: L-serine + 2-methylindole -> 2-methyltryptophan + H2O [Goss 2006a, Goss 2006b]; L-serine + 4-bromoindole -> 4-bromotryptophan + H2O (weak reaction) [Goss 2006a]; L-serine + 4-methylindole -> 4-methyltryptophan + H2O [Goss 2006a, Goss 2006b]; L-serine + 5-bromoindole -> 5-bromotryptophan + H2O [Goss 2006a, Goss 2006b]; L-serine + 5-chloroindole -> 5-chlorotryptophan + H2O [Goss 2006a, Goss 2006b]; L-serine + 5-fluoroindole -> 5-fluorotryptophan + H2O [Goss 2006a, Goss 2006b]; L-serine + 5-methylindole -> 5-methyltryptophan + H2O [Goss 2006a, Goss 2006b]; L-serine + 6-bromoindole -> 6-bromotryptophan + H2O [Goss 2006a, Goss 2006b]; L-serine + 6-chloroindole -> 6-chlorotryptophan + H2O [Goss 2006a, Goss 2006b]; L-serine + 6-fluoroindole -> 6-fluorotryptophan + H2O [Goss 2006a, Goss 2006b]; L-serine + 6-methylindole -> 6-methyltryptophan + H2O [Goss 2006a, Goss 2006b]; L-serine + 7-bromoindole -> 7-bromotryptophan + H2O (weak reaction) [Goss 2006a]; L-serine + 7-chloroindole -> 7-chlorotryptophan + H2O [Goss 2006a, Goss 2006b]; L-serine + 7-fluoroindole -> 7-fluorotryptophan + H2O (weak reaction) [Goss 2006a]; L-serine + 7-methylindole -> 7-methyltryptophan + H2O [Goss 2006a, Goss 2006b]; L-serine + 4-bromoindole -> 4-bromotryptophan + H2O [Goss 2006b]; L-serine + 7-bromoindole -> 7-bromotryptophan + H2O [Goss 2006b]; L-serine + 7-fluoroindole -> 7-fluorotryptophan + H2O [Goss 2006b]; L-serine + indole -> L-tryptophan + H2O [Goss 2006b]; one-step synthesis of fluoro, chloro, bromo and methyltryptophans using a readily prepared bacterial cell lysate [Goss 2006b]
Cofactors in Salmonella enterica: pyridoxal 5'-phosphate [Goss 2006a]; pyridoxal 5'-phosphate (structure in complex with substrate, overview) [Lai 2011]
Source tissue in Salmonella enterica: cell lysate (lysate) [Goss 2006b]
Cloning in Salmonella enterica: expressed in Escherichia coli [Goss 2006a]; Escherichia coli pretransformed with pSTB7, a high copy number plasmid expressing tryptophan synthase from Salmonella enterica, is commercially available (ATCC 37845) [Goss 2006b]
Names used in Salmonella enterica: tryptophan synthase [Goss 2006b]

Protein in Bacillus subtilis: studied in [Crawford 1987, O'Neil Hoch 1973a, O'Neil Hoch 1973b]; trpB (Q60142) [Kurahashi 1993]
Substrates and products in Bacillus subtilis: indole-3-glycerol phosphate -> indole + D-glyceraldehyde 3-phosphate (catalyzed by alpha-subunit) [O'Neil Hoch 1973a]; indole + L-serine catalyzed by beta2 subunit; products: L-tryptophan + H2O [O'Neil Hoch 1973b]
Metals and ions in Bacillus subtilis: K+ stimulation, Km: 140 mM [O'Neil Hoch 1973b]
Activators (+) in Bacillus subtilis: hydroxylamine (0.4-1.2 M, 7fold stimulation of alpha subunit) [O'Neil Hoch 1973a]
Specific activity in Bacillus subtilis: 2.8 µmol/min/mg (indole production from 1-(indol-3-yl)glycerol 3-phosphate) [O'Neil Hoch 1973a]
Subunits in Bacillus subtilis: sequence alignment of alpha-subunit [Crawford 1987]; x * 25600-26300, alpha subunit, ultracentrifugation, SDS-PAGE [O'Neil Hoch 1973a]; 2 * 39700-41000, beta subunit, 1 * 82000, beta2 subunit, ultracentrifugation, SDS-PAGE [O'Neil Hoch 1973b]
Molecular weight in Bacillus subtilis: 82000 2 * 39700-41000, beta subunit, 1 * 82000, beta2 subunit, ultracentrifugation, SDS-PAGE [O'Neil Hoch 1973b]; 43530 Da (calculated from amino acid sequence) [Kurahashi 1993]
pH range in Bacillus subtilis: 6-8 (alpha-subunit) [O'Neil Hoch 1973a]
Stability in Bacillus subtilis: glycerol 15% v/v stablizes beta2 subunit [O'Neil Hoch 1973b]
Storage in Bacillus subtilis: -20°C, beta2-subunit, potassium phosphate buffer pH 6.5-6.6, EDTA, 2-mercaptoethanol, pyridoxal 5'-phosphate [O'Neil Hoch 1973b]
Purification in Bacillus subtilis: alpha subunit [O'Neil Hoch 1973a]; beta2 subunit [O'Neil Hoch 1973b]
Names used in Bacillus subtilis: tryptophan synthase beta subunit [Kurahashi 1993]
pH Optimum in Bacillus subtilis: 7.8 8 beta2 subunit [O'Neil Hoch 1973b]

Protein in Psilocybe cubensis: A0A2U8JPY3 [Blei 2018]
Substrates and products in Psilocybe cubensis: L-serine + 4-hydroxyindole -> 4-hydroxytryptophan + H2O [Blei 2018]; L-serine + 5-hydroxyindole -> 5-hydroxytryptophan + H2O [Blei 2018]; L-serine + 7-hydroxyindole -> 7-hydroxytryptophan + H2O [Blei 2018]; L-serine + indole -> tryptophan + H2O [Blei 2018]; no substrate: 6-hydroxyindole [Blei 2018]
KM in Psilocybe cubensis: 0.016 mM for 4-hydroxyindole (pH 7.0, 30°C) [Blei 2018]; 0.04 mM for indole (pH 7.0, 30°C) [Blei 2018]; 2.9 mM for L-serine (pH 7.0, 30°C) [Blei 2018]
Subunits in Psilocybe cubensis: x * 75500, calculated from sequence [Blei 2018]
pH optimum in Psilocybe cubensis: 8 [Blei 2018]
Temperature optimum in Psilocybe cubensis: 30 °C [Blei 2018]
pI in Psilocybe cubensis: 5.9 (calculated from sequence) [Blei 2018]
Application in Psilocybe cubensis: synthesis (use of enzyme in production of psilocybin formation from 4-hydroxyindole and L-serine, and similarly of 7-phosphoryloxytryptamine (isonorbaeocystin), and of serotonin, together with Psilocybe cubensis enzymes PsiD, PsiK, and PsiM, which provide decarboxylase, kinase, and methyltransferase activity, respectively) [Blei 2018]
Names used in Psilocybe cubensis: trpB [Blei 2018]

Protein in Zea mays: isozyme TSB type 2 [Yin 2010]
Substrates and products in Zea mays: L-serine + indole -> L-tryptophan + H2O [Yin 2010]
Cofactors in Zea mays: pyridoxal 5'-phosphate [Yin 2010]
KM in Zea mays: 0.007 mM for indole (recombinant isozyme TSB type 2, pH 8.2, 30°C) [Yin 2010]; 6.2 mM for L-serine (recombinant isozyme TSB type 2, pH 8.2, 30°C) [Yin 2010]
kcat in Zea mays: 0.0102 s-1 for indole (recombinant isozyme TSB type 2, pH 8.2, 30°C) [Yin 2010]; 0.0223 s-1 for L-serine (recombinant isozyme TSB type 2, pH 8.2, 30°C) [Yin 2010]
Source tissue in Zea mays: maize isozyme TSB type 2 is transcribed in various tissues [Yin 2010]
pH optimum in Zea mays: 8.2 (assay at) [Yin 2010]
Temperature optimum in Zea mays: 30 °C (assay at) [Yin 2010]
Cloning in Zea mays: TSB phylogenetic analysis and tree, functional expression of isozyme ZmTSBtype2 in Escherichia coli [Yin 2010]
Purification in Zea mays: recombinant isozyme ZmTSBtype2 from Escherichia coli by nickel affinity chromatography [Yin 2010]
Names used in Zea mays: tryptophan synthase beta [Yin 2010]; TSB [Yin 2010]

Protein in Archaeoglobus fulgidus: trpB1 (O28672) [Murciano-Calles 2016]
Substrates and products in Archaeoglobus fulgidus: L-serine + indole -> L-tryptophan + H2O [Murciano-Calles 2016]
KM in Archaeoglobus fulgidus: 0.011 mM for indole (mutant M156T/N178D, pH 8.0, 60°C) [Murciano-Calles 2016]; 0.012 mM for indole (wild-type, pH 8.0, 60°C) [Murciano-Calles 2016]; 0.048 mM for indole (mutant P25L/P30G/I80V/L285S/T303S/T321A, pH 8.0, 60°C) [Murciano-Calles 2016]
kcat in Archaeoglobus fulgidus: 0.074 s-1 for indole (wild-type, pH 8.0, 60°C) [Murciano-Calles 2016]; 0.34 s-1 for indole (mutant M156T/N178D, pH 8.0, 60°C) [Murciano-Calles 2016]; 0.51 s-1 for indole (mutant P25L/P30G/I80V/L285S/T303S/T321A, pH 8.0, 60°C) [Murciano-Calles 2016]
kcat/KM in Archaeoglobus fulgidus: 6 mM-1 s-1 for indole (wild-type, pH 8.0, 60°C) [Murciano-Calles 2016]; 31 mM-1 s-1 for indole (mutant M156T/N178D, pH 8.0, 60°C) [Murciano-Calles 2016]; 110 mM-1 s-1 for indole (mutant P25L/P30G/I80V/L285S/T303S/T321A, pH 8.0, 60°C) [Murciano-Calles 2016]
Variants in Archaeoglobus fulgidus: M156T/N178D (5fold increase in catalytic efficiency) [Murciano-Calles 2016]; P25L/P30G/I80V/L285S/T303S/T321A (18fold increase in catalytic efficiency) [Murciano-Calles 2016]
Names used in Archaeoglobus fulgidus: trpB [Murciano-Calles 2016]

References:
[Crawford 1987] Crawford, I.P.; Niermann, T.; Kirschner, K. Prediction of secondary structure by evolutionary comparison: application to the alpha-subunit of tryptophan synthase (1987), Proteins Struct. Funct. Genet., 2, 118-129.
[Bailey 1983] Bailey, C.J.; Turner, P.D. Purification and properties of tryptophan synthase from baker's yeast (Saccharomyces cerevisiae) (1983), Biochem. J., 209, 151-157.
[Bartholmes 1979] Bartholmes, P.; Boeker, H.; Jaenicke, R. Purification of tryptophan synthase from Saccharomyces cerevisiae and partial activity of its nicked subunits (1979), Eur. J. Biochem., 102, 167-172.
[Wolf 1974] Wolf, D.H.; Hoffmann, M. Tryptophan synthase from yeast. Purification by affinity chromatography, physical properties (1974), Eur. J. Biochem., 45, 269-276.
[O'Neil Hoch 1973a] O'Neil Hoch, S. Tryptophan synthetase from Bacillus subtilis, purification and characterization of the alpha component (1973), J. Biol. Chem., 248, 2999-3003.
[O'Neil Hoch 1973b] O'Neil Hoch, S. Tryptophan synthetase from Bacillus subtilis. Purification and characterization of the beta2 component (1973), J. Biol. Chem., 248, 2992-2998.
[Radwanski 1996] Radwanski, E.R.; Barczak, A.J.; Last, R.L. Characterization of tryptophan synthase alpha subunit mutants of Arabidopsis thaliana (1996), Mol. Gen. Genet., 253, 353-361.
[Zhao 1995] Zhao, J.; Last, R.L. Immunological characterization and chloroplast localization of the tryptophan biosynthetic enzymes of the flowering plant Arabidopsis thaliana (1995), J. Biol. Chem., 270, 6081-6087.
[Leopoldseder 2006] Leopoldseder, S.; Hettwer, S.; Sterner, R. Evolution of multi-enzyme complexes: the case of tryptophan synthase (2006), Biochemistry, 45, 14111-14119.
[Dias 2006] Dias, M.V.; Canduri, F.; da Silveira, N.J.; Czekster, C.M.; Basso, L.A.; Palma, M.S.; Santos, D.S.; de Azevedo, W.F. Molecular models of tryptophan synthase from Mycobacterium tuberculosis complexed with inhibitors (2006), Cell Biochem. Biophys., 44, 375-384.
[Goss 2006a] Goss, R.J.; Newill, P.L. A convenient enzymatic synthesis of L-halotryptophans (2006), Chem. Commun. (Camb. ), 47, 4924-4925.
[Hsiao 2007] Hsiao, P.; Sanjaya, P.; Su, R.C.; Teixeira da Silva, J.A.; Chan, M.T. Plant native tryptophan synthase beta 1 gene is a non-antibiotic selection marker for plant transformation (2007), Planta, 225, 897-906.
[Goss 2006b] Goss, R.J.; Newill, P.L. A convenient enzymatic synthesis of L-halotryptophans (2006), Chem. Commun. (Camb. ), 2006, 4924-4925.
[Sanjaya 2008] Sanjaya, M.; Hsiao, P.Y.; Su, R.C.; Ko, S.S.; Tong, C.G.; Yang, R.Y.; Chan, M.T. Overexpression of Arabidopsis thaliana tryptophan synthase beta 1 (AtTSB1) in Arabidopsis and tomato confers tolerance to cadmium stress (2008), Plant Cell Environ., 31, 1074-1085.
[Shen 2009] Shen, H.; Yang, Y.; Wang, F.; Zhang, Y.; Ye, N.; Xu, S.; Wang, H. Characterization of the putative tryptophan synthase beta-subunit from Mycobacterium tuberculosis (2009), Acta Biochim. Biophys. Sin., 41, 379-388.
[Ehrmann 2010] Ehrmann, A.; Richter, K.; Busch, F.; Reimann, J.; Albers, S.V.; Sterner, R. Ligand-induced formation of a transient tryptophan synthase complex with alphabetabeta subunit stoichiometry (2010), Biochemistry, 49, 10842-10853.
[Kurahashi 1993] Kurahashi, O.; Kawashima, H.; Nakamori, S.; Yamane, K. Cloning and nucleotide sequence of the Bacillus subtilis K trpB gene encoding tryptophan synthase beta-subunit (1993), Biosci. Biotechnol. Biochem., 57, 1006-1009.
[Barczak 1995] Barczak, A.; Zhao, J.; Pruitt, K.; Last, R. 5-Fluoroindole resistance identifies tryptophan synthase beta subunit mutants in Arabidopsis thaliana (1995), Genetics, 140, 303-313.
[Lai 2011] Lai, J.; Niks, D.; Wang, Y.; Domratcheva, T.; Barends, T.R.; Schwarz, F.; Olsen, R.A.; Elliott, D.W.; Fatmi, M.Q.; Chang, C.E.; Schlichting, I.; Dunn, M.F.; Mueller, L.J. X-ray and NMR crystallography in an enzyme active site: the indoline quinonoid intermediate in tryptophan synthase (2011), J. Am. Chem. Soc., 133, 4-7.
[Yin 2010] Yin, R.; Frey, M.; Gierl, A.; Glawischnig, E. Plants contain two distinct classes of functional tryptophan synthase beta proteins (2010), Phytochemistry, 71, 1667-1672.
[Berlyn 1989] Berlyn, M.; Last, R.; Fink, G. A gene encoding the tryptophan synthase beta subunit of Arabidopsis thaliana (1989), Proc. Natl. Acad. Sci. USA, 86, 4604-4608.
[Murciano-Calles 2016] Murciano-Calles, J.; Romney, D.; Brinkmann-Chen, S.; Buller, A.; Arnold, F. A Panel of TrpB biocatalysts derived from tryptophan synthase through the transfer of mutations that mimic allosteric activation (2016), Angew. Chem. Int. Ed. Engl., 55, 11577-11581 .
[Busch 2014] Busch, F.; Rajendran, C.; Mayans, O.; Loeffler, P.; Merkl, R.; Sterner, R. TrpB2 enzymes are O-phospho-L-serine dependent tryptophan synthases (2014), Biochemistry, 53, 6078-6083 .
[Blei 2018] Blei, F.; Baldeweg, F.; Fricke, J.; Hoffmeister, D. Biocatalytic production of psilocybin and derivatives in tryptophan synthase-enhanced reactions (2018), Chemistry, 24, 10028-10031 .